RHEA:66404: taurocholate(in) + glutathione(in) + ATP + H2O = taurocholate(out) + glutathione(out) + ADP + phosphate + H(+)

Left side:
- taurocholate (inside): CHEBI:36257; formula C26H44NO7S, charge -1; SMILES C[C@H](CCC(=O)NCCS(=O)(=O)[O-])[C@H]1CC[C@H]2[C@@H]3[C@H](O)C[C@@H]4C[C@H](O)CC[C@]4(C)[C@H]3C[C@H](O)[C@]12C
- glutathione [glutathionate(1−)] (inside): CHEBI:57925; formula C10H16N3O6S, charge -1; SMILES [NH3+][C@@H](CCC(=O)N[C@@H](CS)C(=O)NCC(=O)[O-])C(=O)[O-]
- ATP [ATP(4−)]: CHEBI:30616; formula C10H12N5O13P3, charge -4; SMILES Nc1ncnc2c1ncn2[C@@H]1O[C@H](COP(=O)([O-])OP(=O)([O-])OP(=O)([O-])[O-])[C@@H](O)[C@H]1O
- H2O [water]: CHEBI:15377; formula H2O, charge 0; SMILES O
Right side:
- taurocholate (outside): CHEBI:36257; formula C26H44NO7S, charge -1; SMILES C[C@H](CCC(=O)NCCS(=O)(=O)[O-])[C@H]1CC[C@H]2[C@@H]3[C@H](O)C[C@@H]4C[C@H](O)CC[C@]4(C)[C@H]3C[C@H](O)[C@]12C
- glutathione [glutathionate(1−)] (outside): CHEBI:57925; formula C10H16N3O6S, charge -1; SMILES [NH3+][C@@H](CCC(=O)N[C@@H](CS)C(=O)NCC(=O)[O-])C(=O)[O-]
- ADP [ADP(3−)]: CHEBI:456216; formula C10H12N5O10P2, charge -3; SMILES Nc1ncnc2c1ncn2[C@@H]1O[C@H](COP(=O)([O-])OP(=O)([O-])[O-])[C@@H](O)[C@H]1O
- phosphate [hydrogenphosphate]: CHEBI:43474; formula HO4P, charge -2; SMILES O=P([O-])([O-])O
- H(+) [hydron]: CHEBI:15378; formula H, charge 1; SMILES [H+]
Reaction SMILES (left to right): [H][C@@]12C[C@H](O)CC[C@]1(C)[C@@]1([H])C[C@H](O)[C@@]3(C)[C@@]([H])(CC[C@]3([H])[C@H](C)CCC(=O)NCCS(=O)(=O)[O-])[C@]1([H])[C@H](O)C2.[NH3+][C@@H](CCC(=O)N[C@@H](CS)C(=O)NCC(=O)[O-])C(=O)[O-].NC1=NC=NC2=C1N=CN2[C@@H]1O[C@H](COP(=O)([O-])OP(=O)([O-])OP(=O)([O-])[O-])[C@@H](O)[C@H]1O.[H]O[H]>>[H][C@@]12C[C@H](O)CC[C@]1(C)[C@@]1([H])C[C@H](O)[C@@]3(C)[C@@]([H])(CC[C@]3([H])[C@H](C)CCC(=O)NCCS(=O)(=O)[O-])[C@]1([H])[C@H](O)C2.[NH3+][C@@H](CCC(=O)N[C@@H](CS)C(=O)NCC(=O)[O-])C(=O)[O-].NC1=NC=NC2=C1N=CN2[C@@H]1O[C@H](COP(=O)([O-])OP(=O)([O-])[O-])[C@@H](O)[C@H]1O.O=P([O-])([O-])O.[H+]
Status: approved, transport across a membrane, chemically balanced.

Enzymes curated in Swiss-Prot (4 proteins, 4 organisms):
- Homo sapiens (Human): ABCC4, ATP-binding cassette sub-family C member 4 (O15439; physiological direction left-to-right; experimental; PMID:16282361)
- Bos taurus (Bovine): ABCC4, ATP-binding cassette sub-family C member 4 (A0AAA9T569; by similarity)
- Mus musculus (Mouse): Abcc4, ATP-binding cassette sub-family C member 4 (E9Q236; physiological direction left-to-right; by similarity)
- Rattus norvegicus (Rat): Abcc4, ATP-binding cassette subfamily C member 4 (F1M3J4; physiological direction left-to-right; by similarity)

Literature: PMID:16282361
